MNXR194535: reaction in the MetaNetX namespace

Reaction: 5,6-trans-vitamin D3 = calciol + hnu
Not balanced or not checked.
Compounds:
- 5,6-trans-vitamin D3 (MNXM1364325; chebi:145213), C27H44O, charge 0, SMILES C=C1CC[C@H](O)C/C1=C\C=C1/CCC[C@]2(C)[C@@H]([C@H](C)CCCC(C)C)CC[C@@H]12
- calciol (MNXM1364326; chebi:28940), C27H44O, charge 0, SMILES C=C1CC[C@H](O)C/C1=C/C=C1\CCC[C@]2(C)[C@@H]([C@H](C)CCCC(C)C)CC[C@@H]12
- hnu (MNXM517; chebi:30212)

The same reaction in each source database:
- Rhea 65992: calciol + hnu = 5,6-trans-vitamin D3
